MNXR159784: N methylhydantoinase ATP hydrolysing

Reaction: N Carbamoylsarcosine (MNXM1092286) + ADP (MNXM40333) + phosphate (MNXM9) = N Methylhydantoin (MNXM1093397) + ATP (MNXM3) + 2 H2O (WATER)
Not balanced or not checked.

The same reaction in each source database:
- BiGG NMTHDA (N methylhydantoinase ATP hydrolysing): ADP C10H12N5O10P2 + 2 H+ + Phosphate + N Carbamoylsarcosine = ATP C10H12N5O13P3 + 2 H2O H2O + N Methylhydantoin
